METTL3: pathway-derived functional interactions
Reactome functional interaction network. Organism: Homo sapiens.

METTL3 acts on [catalysis] GTF2F1, GTF2F2, NCBP1, NCBP2, POLR2A, POLR2B, POLR2C, POLR2D, POLR2E, POLR2F, POLR2G, POLR2H, POLR2I, POLR2J, POLR2K, POLR2L.
METTL3 is acted on by [expression control] YY1.
METTL3 is functionally linked, without direction, to [same complex] METTL14, WTAP.